Organisms with evidence: Cupressus, Mentha x piperita
Source: PlantCyc 17.0

Reactions in order:
1. (2E,6E)-farnesyl pyrophosphate => cis-muurola-4(14),5-diene + pyrophosphate (EC 4.2.3.67)
   enzyme: cis-muuroladiene synthase [Mentha x piperita], encoded by MxPSS1; evidence: PMID 16083926. Note: A cDNA clone was isolated from a black peppermint (Mentha X piperita) plant. The cDNA was recombinantly expressed in E.coli.and encoded a protein shown to have 96% overall amino acid sequence identity with the EbF synthase. This recombinant protein MxpSS1 produced in Escherichia coli, after removal of an N-terminal thioredoxin fusion catalyzes the convertion of farnesyl diphosphate (FPP) into four products, the major two being cis-muurola-3,5-diene (45%) and cis-muurola-4(14),5-diene (43%).This is the first cis-muuroladiene synthase, to be characterised.
2. (2E,6E)-farnesyl pyrophosphate => cis-muurola-3,5-diene + pyrophosphate (EC 4.2.3.67)
   enzyme: cis-muuroladiene synthase [Mentha x piperita], encoded by MxPSS1; evidence: PMID 16083926. Note: A cDNA clone was isolated from a black peppermint (Mentha X piperita) plant. The cDNA was recombinantly expressed in E.coli.and encoded a protein shown to have 96% overall amino acid sequence identity with the EbF synthase. This recombinant protein MxpSS1 produced in Escherichia coli, after removal of an N-terminal thioredoxin fusion catalyzes the convertion of farnesyl diphosphate (FPP) into four products, the major two being cis-muurola-3,5-diene (45%) and cis-muurola-4(14),5-diene (43%).This is the first cis-muuroladiene synthase, to be characterised.

Genes (1): MxPSS1

Pathway name: cis-calamenene related sesquiterpenoids biosynthesis

Identifier: PWY-6128
Pathway class: Sesquiterpenoid Biosynthesis
Linked pathways: (2E,6E)-farnesyl pyrophosphate -> (2E,6E)-farnesyl pyrophosphate => (E)-β-farnesene + pyrophosphate -> farnesene biosynthesis
Expected taxonomic range: cellular organisms
References: PMID 16083926, 17365697

Summary:
Sesquiterpenes are a large family of C15 isoprenoids, found in bacteria, fungi, insects and plants. They are derived from farnesyl diphosphate (FPP) or nerolidyl diphosphate by the action of enzymes called sesquiterpene synthases. The synthesis of sesquiterpenes from FPP is localized in the cytosol/endoplasmic reticulum boundary. E-bF occurs in a number of plants and is known to play a role in chemical communication. The well studied farnesene in aphids acts as a pheromones and deters predators. The biosynthesis of EbF in Mentha presents the possibility of engineering the EbS gene into other plants. The production of aphid deflecting farnesene products would provide the much needed defence against aphid infestation of plants [PMID 16083926]. The cis-calamenene sesquiterpenoids are found in the foliage of Cupressus bakeri as natural products. They are also isolated from Madagascan shrub Tarenna madagascariensis (Rubiaceae) [PMID 17365697].
